# Guanine nucleotide-binding protein G(t) subunit alpha-2 (gene GNAT2, UniProt P19087, HMDBP11466, locus 1p13.1); also called Transducin alpha-2 chain

Organism: Homo sapiens
EC: 3.6.5.-
General function: Involved in signal transducer activity
Specific function: Guanine nucleotide-binding proteins (G proteins) are involved as modulators or transducers in various transmembrane signaling systems. Transducin is an amplifier and one of the transducers of a visual impulse that performs the coupling between rhodopsin and cGMP-phosphodiesterase
Domains: G-alpha (PF00503)

## Associated metabolites
Guanosine triphosphate; Guanosine diphosphate; Guanosine monophosphate

## Gene Ontology
Function: nucleotide binding; gtp binding; guanyl ribonucleotide binding; guanyl nucleotide binding; purine nucleotide binding; signal transducer activity; molecular transducer activity; binding
Process: g-protein coupled receptor protein signaling pathway; cell surface receptor linked signaling pathway; signaling pathway; signaling; signal transduction; regulation of cellular process; regulation of biological process; biological regulation

## References
PMID 15489334, PMID 15712225, PMID 2534964, PMID 1936270, PMID 8406495, PMID 12077706